Organism: Rattus norvegicus
Source: CORUM
Cell line: brain
Purification: pull down; two hybrid
Reference: PMID 10488080

Subunits (3):
- Dlg4 (discs large MAGUK scaffold protein 4): Disks large homolog 4
- Grin2b (glutamate ionotropic receptor NMDA type subunit 2B): Glutamate receptor ionotropic, NMDA 2B
- Nos1 (nitric oxide synthase 1): Nitric oxide synthase, brain

Complex: Psd95-Nos1-Grin2b complex
The mechanism for the assembly of this ternary complex depends on a PDZ-PDZ interaction between PSD-95 and nNOS that is mechanistically distinct from PDZ-peptide interactions in that the tertiary structure of both domains is important.
Functions: protein stabilization; protein folding
